Lipoyl-[acp]
KEGG compound C16239
Also called: Lipoyl-[acyl carrier protein]; Lipoyl-ACP

## Properties
* Formula: C8H13OS3R

## Reactions
* Lipoyl-[acp] + [Lipoyl-carrier protein]-L-lysine <=> Protein N6-(lipoyl)lysine + Acyl-carrier protein (R07769, EC 2.3.1.181)

## Comment
* Generic compound in reaction hierarchy

## Cross-references
* PubChem: 47205547
* ChEBI: 80400
